MNXR183951: N-acetylphosphatidylethanolamine-hydrolyzing phospholipase D

Reaction: L-PHOSPHATIDATE + N-Acylethanolamines = an N-acyl-1,2-diacyl-sn-glycero-3-phosphoethanolamine + H2O
Not balanced or not checked.
Compounds:
- L-PHOSPHATIDATE (MNXM1107832; seedM:cpd27368), C5H5O8P*2, charge -2, SMILES [*]C(=O)OC[C@H](COP(=O)([O-])[O-])OC([*])=O
- N-Acylethanolamines (MNXM736756; seedM:cpd27580), C3H6NO2*, charge 0, SMILES [*]C(=O)NCCO
- an N-acyl-1,2-diacyl-sn-glycero-3-phosphoethanolamine (MNXM739009; chebi:62537), C8H10NO9P*3, charge -1, SMILES [*]C(=O)NCCOP(=O)([O-])OC[C@@H](COC([*])=O)OC([*])=O
- H2O (WATER; mnx:WATER), H2O, charge 0, SMILES [H]O[H]
EC numbers: 3.1.4.54 (N-acetylphosphatidylethanolamine-hydrolyzing phospholipase D)

The same reaction in each source database:
- ModelSEED rxn41277: H2O + N-Acylphosphatidylethanolamines = H+ + L-PHOSPHATIDATE + N-Acylethanolamines
